Regulated entity: TRIB3
Type: protein
Organism: Homo sapiens
Identifier: Q96RU7
Protein name: Tribbles homolog 3

Curated causal relations that act on it:
1. DDIT3 (DNA damage-inducible transcript 3 protein) increases the expression of TRIB3 by transcriptional regulation (indirect).
  Evidence (PMID 18940792; Homo sapiens, 95C cell): Exogenous CHOP expression enhanced the TRB3 gene induction by amino acid deprivation.